(10bS,4aR)-oxomaritinamine (cpd33541) in ModelSEED biochemistry

formula C16H20NO3, charge 1, mass 273.331; SMILES COc1cc2c(cc1O)C[NH+]1CC[C@]23CCC(=O)C[C@@H]13; InChIKey PYHUCQARENXJND-HZPDHXFCSA-O

Synonyms: (10bS,4aR)-oxomaritidine

MetaCyc CPD-19443; ChEBI 146209

Formed in:
- Acceptor + elwesine <=> Donor-H2 + (10bS,4aR)-oxomaritinamine (rxn48183)
Consumed in:
- NADP + (10bS,4aR)-oxomaritinamine <=> NADPH + H+ + (4aR,10bS)-noroxomaritidine (rxn42520)